EC 1.3.1.73: 1,2-dihydrovomilenine 19,20-reductase

Reaction catalysed:
- 17-O-acetylnorajmaline + NADP(+) = (2R)-1,2-dihydrovomilenine + NADPH + 2 H(+)
Comments:
- The enzyme, characterized from the plant Rauvolfia serpentina, participates in the ajmaline biosynthesis pathway.
- It has a much lower activity on vomilenine.
- Formerly EC 1.3.1.127.
Class: Oxidoreductases (EC 1.-.-.-) > Acting on the CH-CH group of donors (EC 1.3.-.-) > With NAD(+) or NADP(+) as acceptor (EC 1.3.1.-)
Rhea reactions: 17-O-acetylnorajmaline + NADP(+) = (2R)-1,2-dihydrovomilenine + NADPH + 2 H(+) (RHEA:12320)
Cofactors recorded on its proteins: Zn(2+) (2)
Pathways recorded on its proteins:
- Alkaloid biosynthesis; ajmaline biosynthesis (2)

Swiss-Prot proteins (2 in 2 organisms):
- Rauvolfia serpentina (Serpentine wood) (Ophioxylon serpentinum): DHVR (A0A0U3S9Q3)
- Rauvolfia tetraphylla (Be still tree): DHVR (A0A0U4BHM2)
